CHRNB4 (Homo sapiens): relations recorded in Comparative Toxicogenomics Database
Gene-to-gene relations here were derived automatically, often by joining two papers through a shared chemical. They need not mean that one gene acts on the other.

CHRNB4 has its expression controlled by NOG [PMID 27188386]; TGFB1 [PMID 30165855].
CHRNB4 has its state changed by ACHE [PMID 7891159, 9454827, 16931985, 22240983, 22542756, 34628512]; ADIPOQ [PMID 11711029, 19081562]; AKR1C3 [PMID 11711029, 19010312, 20036328]; ALB [PMID 7891159, 9454827, 16931985, 26902639, 31362050, 34628512]; BCHE [PMID 7891159, 9454827, 16931985, 23178380, 34628512]; BDNF [PMID 7891159, 9454827, 16931985, 30200437, 34628512]; BMP15 [PMID 11711029, 22366471]; BMP2 [PMID 11711029, 23313114]; CGA [PMID 11711029, 19501113, 20378682, 22451503]; CGB3 [PMID 8263139, 11711029, 18191855, 19368227, 20130263, 22429990 and 2 more]; CGB5 [PMID 8263139, 11711029, 18191855, 19368227, 20130263, 22429990 and 2 more]; CGB8 [PMID 8263139, 11711029, 18191855, 19368227, 20130263, 22429990 and 2 more]; CHD8 [PMID 7891159, 9454827, 16931985, 34259569, 34628512]; COMT [PMID 11711029, 15288375]; CYP19A1 [PMID 9435150, 11711029, 16024248, 16030167, 16054388, 16569475 and 4 more]; CYP1A1 [PMID 11711029, 31374317]; CYP2A6 [PMID 9454827, 11600638, 34628512]; CYP2C19 [PMID 9714305, 11711029]; CYP3A4 [PMID 11711029, 22524704]; ESR1 [PMID 11711029, 16061840]; ESRRA [PMID 11711029, 20351196]; FGF8 [PMID 11711029]; FGF9 [PMID 11711029, 22798350]; FSHB [PMID 8263139, 11711029, 17028438, 18535249, 19081562, 19501113 and 12 more]; GDF9 [PMID 11711029, 22366471].
CHRNB4 has its state changed by HSD17B1 [PMID 11711029, 16054388, 18855374]; HSD17B12 [PMID 11711029, 16166196, 17280614, 17641292]; HSD17B2 [PMID 11711029, 16054388]; HSD17B4 [PMID 11711029, 16054388]; HSD17B7 [PMID 11711029, 16054388]; IGF1 [PMID 11711029, 17656051, 19081562, 21239528, 21315524, 22798350 and 2 more]; IGF2 [PMID 11711029, 24055520]; LHB [PMID 8263139, 11711029, 19394185, 23433069]; MTHFR [PMID 7891159, 9454827, 16931985, 34628512]; NAMPT [PMID 11711029, 23315983]; PON1 [PMID 7891159, 9454827, 16931985, 21329748, 21807078, 22414384 and 2 more]; PRL [PMID 2943108, 11711029, 12650681]; SLURP1 [PMID 7891159, 9454827, 16931985, 24365495, 34628512]; SULT1E1 [PMID 11711029]; TGFB1 [PMID 11711029, 18635743]; TNF [PMID 11711029, 16030167].
CHRNB4 is affected by 1,1-dimethyl-4-phenylpiperazinium iodide [PMID 9454827]; 17alpha-ethynylestradiol [PMID 11711029]; 17beta-estradiol [PMID 11711029, 30165855]; 2,2',4,4'-Tetrabromodiphenyl ether [PMID 31326446]; 3,3',5,5'-tetrabromobisphenol A [PMID 31326446]; 4,4'-sulfonyldiphenol [PMID 31601247]; 4-nonylphenol [PMID 11711029]; 4-octylphenol [PMID 11711029]; CGP 52608 [PMID 28238834]; Mivacurium [PMID 16931985]; N'-Nitrosonornicotine; N-methyl-4-phenylpyridinium [PMID 24810058]; Nicotine [PMID 9454827, 11600638, 34628512]; Tetrachlorobisphenol A [PMID 31326446]; acetylcholine [PMID 7891159, 9454827, 11821649, 16931985, 34628512]; acrylamide [PMID 32763439]; atracurium [PMID 16931985]; benzo[a]pyrene [PMID 27901495]; bis(2-ethylhexyl) phthalate [PMID 31163220]; bisphenol A [PMID 11711029, 31601247]; butan-1-ol [PMID 11821649]; butan-2-ol [PMID 11821649]; cisatracurium [PMID 16931985]; coumarin [PMID 35688186]; crotyl alcohol [PMID 11821649].
CHRNB4 is affected by cytisine [PMID 9454827]; decabromodiphenyl ether [PMID 31326446]; diethylstilbestrol [PMID 11711029]; dorsomorphin [PMID 27188386]; entinostat [PMID 26272509, 27188386]; epibatidine; fulvestrant [PMID 31601247]; imidacloprid [PMID 34628512]; isobutanol [PMID 11821649]; pancuronium [PMID 16931985]; pentan-1-ol [PMID 11821649]; propan-1-ol [PMID 11821649]; propan-2-ol [PMID 11821649]; propanal [PMID 26079696]; rocuronium [PMID 16931985]; sarin [PMID 19522546]; tamoxifen [PMID 11711029]; tert-butanol [PMID 11821649]; thapsigargin [PMID 22378314]; tubocurarine [PMID 16931985, 34628512]; tunicamycin [PMID 22378314]; valproic acid [PMID 29154799]; vecuronium bromide [PMID 16931985].
CHRNB4 is in a complex with CHRNA2 [PMID 8906617]; CHRNA3; CHRNA4; CHRNB2; RORA.